Source: MetaCyc pathway diagram

Processes:
1. SAM => S-methyl-5'-thioadenosine + 1-aminocyclopropane-1-carboxylate + H+
   catalysed by: 1-aminocyclopropane-1-carboxylate synthase; ACS2; ACS4
2. H2O + S-methyl-5'-thioadenosine => MTR + adenine
   catalysed by: MTA nucleosidase (inhibited by sinefungin, adenosine 5'-carboxamide, adenine, EHNA, 3-deazaadenine, decoyinine, (S)-9-(2,3-dihydroxypropyl)-adenine); Mtn (inhibited by 5'-(p-nitrophenyl)thioadenosine, 5'-n-propylthioadenosine, SAH); MtnN; MqnB (inhibited by tris, formycin A); Pfs
3. ATP + MTR => H+ + 5-MTR-1-P + ADP
   catalysed by: MTR kinase (inhibited by SAH, p-hydroxymercuribenzoate, ADP, 4-(methylsulfanyl)-2-oxobutanoate, adenine); MTR kinase; MtnK
4. 5-MTR-1-P => 5-(methylthio)ribulose 1-phosphate
   catalysed by: MtnA; AT2G05830
5. 5-(methylthio)ribulose 1-phosphate => 5-(methylsulfanyl)-2,3-dioxopentyl 1-phosphate + H2O
   catalysed by: dehydratase-enolase-phosphatase; MtnB
6. 5-(methylsulfanyl)-2,3-dioxopentyl 1-phosphate => H+ + 2-hydroxy-5-(methylsulfanyl)-3-oxopent-1-enyl 1-phosphate
   catalysed by: MtnW; dehydratase-enolase-phosphatase; MtnC
7. H2O + 2-hydroxy-5-(methylsulfanyl)-3-oxopent-1-enyl 1-phosphate => phosphate + 1,2-dihydroxy-5-(methylsulfanyl)pent-1-en-3-one
   catalysed by: MtnC; MtnX; dehydratase-enolase-phosphatase
8. O2 + 1,2-dihydroxy-5-(methylsulfanyl)pent-1-en-3-one => formate + H+ + 4-(methylsulfanyl)-2-oxobutanoate
   catalysed by: MtnD; acireductone dioxygenase [iron(II)-requiring]
9. 4-(methylsulfanyl)-2-oxobutanoate + gln <=> 2-oxoglutaramate + met
   catalysed by: MtnE; KAT1; 2-oxo-4-methylthiobutanoate-glutamine aminotransferase
10. met + ATP + H2O => SAM + diphosphate + phosphate
   catalysed by: methionine adenosyltransferase (inhibited by SAM, diphosphate); SAMS2; Sam1 (needs or is activated by SAM, Mg2+, K+) (inhibited by (2S)-2-aminohex-4-ynoate, diphosphate, cycloleucine, trifluoromethionine, (2S,4Z)-2-aminohex-4-enoate, SAM, triphosphate, GTP); MetK (needs or is activated by Mg2+, K+) (inhibited by diphosphate, phosphate, L-norleucine, 3-(sulfanylcarbamoyl)-L-alanine, SAM, diimidotriphosphate, adenylyl-imidodiphosphate, triphosphate, UO2+); MetK; Sam2; MetK (needs or is activated by Mg2+, K+); methionine adenosyltransferase [cytoplasm] (needs or is activated by ammonium [cytoplasm], K+ [cytoplasm], Mg2+ [cytoplasm], Co2+ [cytoplasm], Mn2+ [cytoplasm]) (inhibited by SAM [cytoplasm], L-ethionine [cytoplasm], triphosphate [cytoplasm], diphosphate [cytoplasm], GTP [cytoplasm], ADP [cytoplasm], CTP [cytoplasm], cycloleucine [cytoplasm], phosphate [cytoplasm]); Sam-1
11. 2-oxoglutaramate + H2O => ammonium + 2-oxoglutarate
   catalysed by: ω-amidase NIT2 (needs or is activated by succinamate); MtnU; YafV; 2-oxoglutaramate amidase; 2-ketoglutaramate amidase

Pathway name: L-methionine salvage cycle II (plants)

Identifier: PWY-7270
